MNXR177871: RXN3DJ-118.c

Reaction: CPD3DJ-82 + CoA = Fatty-Acyl-CoA + sphinganine
Not balanced or not checked.
Compounds:
- CPD3DJ-82 (MNXM507086; seedM:cpd26597), C19H38NO3*, charge 0, SMILES [*]C(=O)N[C@@H](CO)[C@H](O)CCCCCCCCCCCCCCC
- CoA (MNXM727276; chebi:57287), C21H32N7O16P3S, charge -4, SMILES CC(C)(COP(=O)([O-])OP(=O)([O-])OC[C@H]1O[C@@H](N2C=NC3=C2N=CN=C3N)[C@H](O)[C@@H]1OP(=O)([O-])[O-])[C@@H](O)C(=O)NCCC(=O)NCCS
- Fatty-Acyl-CoA (MNXM729262; seedM:cpd27059), C22H31N7O17P3S*, charge -4, SMILES [*]C(=O)SCCNC(=O)CCNC(=O)[C@H](O)C(C)(C)COP(=O)([O-])OP(=O)([O-])OC[C@H]1O[C@@H](N2C=NC3=C(N)N=CN=C32)[C@H](O)[C@@H]1OP(=O)([O-])[O-]
- sphinganine (MNXM733692; chebi:57817), C18H40NO2, charge 1, SMILES CCCCCCCCCCCCCCC[C@@H](O)[C@@H]([NH3+])CO

The same reaction in each source database:
- ModelSEED rxn26727 (RXN3DJ-118.c): Sphinganine + Fatty-Acyl-CoA = CoA + H+ + CPD3DJ-82
